Appl1 (adaptor protein, phosphotyrosine interaction, PH domain and leucine zipper containing 1)
Mus musculus, PhosphoSitePlus regulatory sites

Protein type: Adaptor/scaffold; Nuclear receptor co-regulator
UniProt: Q8K3H0

Modified sites with a known effect (1):
- S401 phosphorylation: ALEAVTPsPSFQQRH | function: molecular association, regulation; phosphorylation | process: signaling pathway regulation | protein binding: IRS2 (disrupted); INSR (induced); IRS1 (disrupted) | note: regulates phosphorylation IRS1/2, AKT and GSK3B, promotes insulin signaling, PI3K signaling pathway | PMID 24813896
